Regulon: OhrR regulon
Organism: Oceanobacillus iheyensis HTE831
Source: RegPrecise 3
Regulator type: Transcription factor
Regulation mode: repressor
Size: 2 genes in 2 operons
Method: comparative genomics reconstruction; positions are relative to the first gene's start codon
Biological process: Peroxide stress response
Effector: tert-Butyl hydroperoxide; Diamide; Cumene hydroperoxide; Hydrogen peroxide
Regulator family: MarR
Regulator locus tag: OB3458
Regulog: OhrR - Bacillales

Regulated operons:
- ohrA. Site: TAAATTGTGTACAATTTA at -57 (score 6.5). Genes: ohrA (OB3459): Organic hydroperoxide resistance protein.
- ohrR. Site: TAAATTGTACACAATTTA at -83 (score 6.5). Genes: ohrR (OB3458): Transcriptional regulator of organic hydroperoxide resistance, MarR family.
